Organism: Homo sapiens
Source: HTRIdb
Content: experimentally verified transcription factor binding to human genes, grouped by technique and paper

Chromatin Immunoprecipitation, PMID 19340300 (1):
CDKN2A

Transcription factor: TRERF1 (transcriptional regulating factor 1)
